# MipA family protein
KEGG ortholog K07274
Symbol: mipA, ompV

[Functional classification]
  KEGG Orthology (KO) > Brite Hierarchies > Protein families: signaling and cellular processes > Transporters
  Transporters > Other transporters > Pores ion channels

[Genes in model organisms]
  Escherichia coli K-12 MG1655: mipA, yiaT

[Cross-references]
  COG: COG3713
  TC: 1.B.93.1

[References]
  Vollmer W et al. Demonstration of molecular interactions between the murein polymerase PBP1B, the lytic transglycosylase MltA, and the scaffolding protein MipA of Escherichia coli. J Biol Chem 274:6726-34 (1999) doi:10.1074/jbc.274.10.6726
  Vinson HM et al. Molecular analysis of porin gene transcription in heterogenotypic multidrug-resistant Escherichia coli isolates from scouring calves. J Antimicrob Chemother 65:1926-35 (2010) doi:10.1093/jac/dkq246
